Relations of Homo sapiens STK16 in HumanCyc, through Pathway Commons
The pairs below are inferred automatically from reactions and complexes. Any citations are for those, not for the pair itself.

STK16 catalyses a step that follows the step catalysed by OGA [PMID 11788610].